Pathway figure: Differentially Expressed Genes during Contrasting Growth Stages of Artemisia annua for Artemisinin Content
Paper: Differentially Expressed Genes during Contrasting Growth Stages of Artemisia annua for Artemisinin Content. Priya Nair, et al. PLoS One. 2013;8(4):e60375. PMC3616052, Figure 5
Text mining of the figure suggests these Homo sapiens genes: IDS, KLHL27, BAS

Caption: Gene IDs are represented in parentheses. ‘+’ indicates up-regulated in mature leaf and ‘−’ indicates down-regulated in mature leaf as compared to seedling. The mapped genes from this study are highlighted. ADS: amorpha-4,11-diene synthase; ALDH1: aldehyde dehydrogenase 1; AMO/CYP71AV1: amorpha-diene oxidase; AAOH: artemisinic alcohol; AAA: artemisinic aldehyde; AA: artemisinic acid; BAS: β-amyrin synthase; BFS: β-farnesene synthase; CPR: cytochrome P450 reductase; BCS: β-caryophyllene synthase; CYP71AV1: amorphadiene-12-hydroxylase; DBR2: artemisinic aldehyde Δ11(13) reductase; DHAAOH: dihydroartemisinic alcohol; DHAAA: dihydroartemisinic aldehyde; DHAA: dihydroartemisinic acid; ECS: epi-cedrol synthase; DMAPP: dimethylallyl pyrophosphate; FPPS: farnesyl diphosphate synthase; FPP: farnesyl pyrophosphate; GAS: germacrene-A synthase; GPP: geranyl diphosphate; HMGR: 3-hydroxy-3-methyl-glutaryl coenzyme A reductase; HMGS: 3-hydroxy-3-methyl-glutaryl coenzyme A synthase; IPP: isopentenyl pyrophosphate; IDS: IPP/DMAPP synthase; MVA: mevalonic acid; SAH: steroid 23-alpha-hydroxylase; SQC: sesquiterpene cyclase; SQS: squalene synthase; BPS: β-pinene synthase; CDP-MEP: 4-cytidine 5′-diphospho-2-C-methyl-D-erythritol 2-phosphate; cMEPP: 2-C-methyl-D-erythritol 2,4-cyclophosphate; DXP: 1-deoxy-D-xylulose 5-phosphate; DXR: 1-deoxy-D-xylulose-5-phosphate reductoisomerase; DXS: 1-deoxy-D-xylulose-5-phosphate synthase; GPP: geranyl diphosphate; GDS: geranyl diphosphate synthase; HDR: hydroxy-2-methyl-2-(E)-butenyl 4-diphosphate reductase; HDS: hydroxy-2-methyl-2-(E)-butenyl 4-diphosphate synthase; HMBPP: 1-hydroxy-2-methyl-2-(E)-butenyl 4-diphosphate; LS: Linalool synthase; MECS: 2-C-methyl-D-erythritol 2,4-cyclodiphosphate synthase; MEP: 2-C-methyl-D-erythritol 4-phosphate.
